A biochemical reaction

[Equation]
Juvenile hormone I + H2O <=> Juvenile hormone I acid + Methanol

[Compounds]
* H2O (C00001, H2O)
* Methanol (C00132, CH4O)
* Juvenile hormone I (C19613, C18H30O3)
* Juvenile hormone I acid (C20992, C17H28O3)

[Substrate-product pairs]
* Juvenile hormone I / Juvenile hormone I acid (RC00460)
* Methanol / Juvenile hormone I (RC00461)

This reaction is methyl-(2E,6E,10R,11S)-10,11-epoxy-7-ethyl-3,11-dimethyl-2,6-tridecadienoate acylhydrolase.
KEGG reaction R10983

[Enzymes]
* juvenile-hormone esterase (EC 3.1.1.59)
